MNXR106159: Resistance-Nodulation-Cell Division (RND)

Reaction: hydrogencarbonate (MNXM1094693) [side 1] + S-glutathionyl-ethacrynic-acid (MNXM162248) [side 1] + prostaglandin A2 (MNXM7702) [side 2] = hydrogencarbonate (MNXM1094693) [side 2] + S-glutathionyl-ethacrynic-acid (MNXM162248) [side 2] + prostaglandin A2 (MNXM7702) [side 1]
Mass and charge balanced. Transport between compartments.
Compounds:
- hydrogencarbonate (MNXM1094693; chebi:17544), CHO3, charge -1, SMILES [H]OC(=O)[O-]
- S-glutathionyl-ethacrynic-acid (MNXM162248; biggM:HC02201), C23H27Cl2N3O9S, charge 0, SMILES C=C(CC)C(=O)C1=C(Cl)C(Cl)=C(OCC(=O)SC[C@H](NC(=O)CC[C@H](N)C(=O)O)C(=O)NCC(=O)O)C=C1
- prostaglandin A2 (MNXM7702; chebi:133370), C20H29O4, charge -1, SMILES CCCCC[C@H](O)/C=C/[C@H]1C=CC(=O)[C@@H]1C/C=C\CCCC(=O)[O-]
EC numbers: 2.A.60.1.5

The same reaction in each source database:
- BiGG r2262 (Resistance-Nodulation-Cell Division (RND)): Bicarbonate [extracellular] + S-glutathionyl-ethacrynic-acid [extracellular] + Prostaglandin A2 [cytosol] = Bicarbonate [cytosol] + S-glutathionyl-ethacrynic-acid [cytosol] + Prostaglandin A2 [extracellular]
